A microbial biotransformation rule
Aerobic Likelihood: Likely
EAWAG-BBD Reaction(s):
- 5-Oxo-4,5-dihydrothiophene-2-carboxyl-CoA (CC(C)(COP(O)(=O)OP(O)(=O)OCC1OC(C(O)C1OP(O)(O)=O)n1cnc2c(N)ncnc12)C(O)C(=O)NCCC(=O)NCCSC(=O)C1=CCC(=O)S1) + OH- => (2Z)-5-Carboxy-2-sulfanylpent-2-enoyl-CoA (CC(C)(COP(O)(=O)OP(O)(=O)OCC1OC(C(O)C1OP(O)(O)=O)n1cnc2c(N)ncnc12)C(O)C(=O)NCCC(=O)NCCSC(=O)C(\S)=C\CC([O-])=O); catalysed by thiolester hydrolase (EC 3.1.2.-); reference: Bambauer A, Rainey FA, Stackebrandt E, Winter J. Arch Microbiol (1998) 169(4): 293-302.
Similarities:
bt0024: Ester --> Alcohol + Carboxylate
Enzymes whose known reactions match this rule in silico (enviLink): thiolester hydrolase (EC 3.1.2.-); S-formylglutathione hydrolase (EC 3.1.2.12); S-succinylglutathione hydrolase (EC 3.1.2.13).

Rule bt0325: Thioester -> Thiol + Carboxylate.